Organism: Streptococcaceae
Source: RegPrecise 3
Regulator type: Transcription factor
Regulation mode: repressor, activator
Genomes: Streptococcus pyogenes M1 GAS (11 genes); Streptococcus pneumoniae TIGR4 (12 genes); Streptococcus agalactiae 2603V/R (10 genes); Streptococcus mutans UA159 (8 genes); Streptococcus uberis 0140J (11 genes); Lactococcus lactis subsp. cremoris SK11 (15 genes); Lactococcus lactis subsp. lactis Il1403 (15 genes); Streptococcus thermophilus CNRZ1066 (11 genes); Streptococcus mitis B6 (8 genes); Streptococcus sanguinis SK36 (9 genes); Streptococcus suis 05ZYH33 (14 genes); Streptococcus gordonii str. Challis substr. CH1 (13 genes); Streptococcus dysgalactiae subsp. equisimilis GGS_124 (10 genes); Streptococcus equi subsp. zooepidemicus MGCS10565 (11 genes); Streptococcus gallolyticus UCN34 (9 genes)
Most common sites: AGAGGATAATTATACAAT, ATTGTATAATTATCCTCT, ATGGTATAATTATCTTTA, AAGGAATAAATATACTAT, ATGTTATAATCATACAGT, ATTTTATAAATATTCACA

Regulated gene orthologs, most conserved first:
- artP (Arginine ABC transporter, substrate-binding protein): 12 of 15 genomes (SPy0778, SP_1394, SAG1431, SUB0688, LACR_0584, L158343, str1495, smi_1969, SSU05_1017, SDEG_0744, Sez_0831, GALLO_1392)
- arcB (Ornithine carbamoyltransferase (EC 2.1.3.3)): 11 of 15 genomes (SPy1544, SP_2150, SAG2165, SUB1327, LACR_2321, L0109, SSA_0738, SSU05_0626, SGO_1592, SDEG_1546, Sez_0570)
- arcD (Arginine/ornithine antiporter): 11 of 15 genomes (SPy1543, SP_2152, SAG2166, SUB1326, LACR_2320, L94890, SSA_0740, SSU05_0628, SGO_1590, SDEG_1545, Sez_0571)
- argR1 (Arginine metabolism transcriptional regulator ArgR, ArgR family): 10 of 15 genomes (SPy2150, SP_2077, SMU.2093, SUB1788, smi_0151, SSU05_2125, SGO_2057, SDEG_2093, Sez_1885, GALLO_2201)
- argS (Arginyl-tRNA synthetase (EC 6.1.1.19)): 10 of 15 genomes (SPy2151, SP_2078, SMU.2098, SUB1789, LACR_2323, L0344, smi_0150, SSU05_2126, SGO_2058, SDEG_2094)
- arcC (Carbamate kinase (EC 2.7.2.2)): 10 of 15 genomes (SPy1541, SP_2151, SAG2167, SUB1324, LACR_2319, L93826, SSA_0739, SSU05_0627, SGO_1591, Sez_0573)
- artQ (Arginine ABC transporter, permease protein): 10 of 15 genomes (SPy1507, SP_0823, SAG0491, LACR_1978, L38650, str0605, smi_0867, SSU05_0494, SDEG_1495, Sez_0609)
- artM (Arginine ABC transporter, ATP-binding protein): 10 of 15 genomes (SPy1506, SP_0824, SAG0492, LACR_1977, L37916, str0606, smi_0868, SSU05_0496, SDEG_1494, Sez_0611)
- argG (Argininosuccinate synthase (EC 6.3.4.5)): 10 of 15 genomes (SAG0125, SMU.334, SUB1669, LACR_0125, L126739, str1813, smi_1968, SSU05_2017, SGO_0175, GALLO_2081)
- arcA (Arginine deiminase (EC 3.5.3.6)): 9 of 15 genomes (SPy1547, SP_2148, SAG2163, SUB1328, SSA_0737, SSU05_0624, SGO_1593, SDEG_1548, Sez_0568)
- argH (Argininosuccinate lyase (EC 4.3.2.1)): 9 of 15 genomes (SAG0126, SUB1668, LACR_0126, L0114, str1812, smi_1967, SSU05_2016, SGO_0176, GALLO_2080)
- arcT (acetylornithine deacetylase/Succinyl-diaminopimelate desuccinylase): 8 of 15 genomes (SPy1542, SP_2153, SUB1325, SSA_0741, SSU05_0629, SGO_1589, SDEG_1544, Sez_0572)
- argC (N-acetyl-gamma-glutamyl-phosphate reductase (EC 1.2.1.38)): 7 of 15 genomes (SMU.663, LACR_0856, L0104, str0464, SSA_0757, SGO_1569, GALLO_0680)
- argJ (Glutamate N-acetyltransferase (EC 2.3.1.35) / N-acetylglutamate synthase (EC 2.3.1.1)): 7 of 15 genomes (SMU.664, LACR_0857, L0105, str0465, SSA_0758, SGO_1568, GALLO_0681)
- argB (Acetylglutamate kinase (EC 2.7.2.8)): 7 of 15 genomes (SMU.665, LACR_0859, L0107, str0466, SSA_0759, SGO_1567, GALLO_0682)
- argD (Acetylornithine aminotransferase (EC 2.6.1.11)): 7 of 15 genomes (SMU.666, LACR_0858, L0106, str0467, SSA_0760, SGO_1566, GALLO_0683)
- yaaT (Acetyltransferase (EC 2.3.1.-)): 5 of 15 genomes (SPy1546, SAG2164, SSU05_0625, SDEG_1547, Sez_0569)
- argF (Ornithine carbamoyltransferase (EC 2.1.3.3)): 5 of 15 genomes (SMU.563, LACR_0860, L0108, str0603, GALLO_0615)
- aapA (Predicted amino acid permease): 2 of 15 genomes (SP_1001, smi_1144)

Regulog: ArgR - Streptococcaceae
Biological process: Arginine biosynthesis; Arginine degradation
Effector: Arginine
Regulator family: ArgR
